Dexamethasone (part 2 of 23)
Mus musculus, Comparative Toxicogenomics Database, MeSH D003907

- sodium pentaborate inhibits the reaction [[Dexamethasone co-treated with 1-Methyl-3-isobutylxanthine co-treated with INS protein] results in increased expression of ADIPOQ mRNA] (PMID 28285642)
- sodium pentaborate inhibits the reaction [[Dexamethasone co-treated with 1-Methyl-3-isobutylxanthine co-treated with INS protein] results in increased expression of and results in increased secretion of ADIPOQ protein] (PMID 28285642)
- [tetrabromobisphenol A co-treated with Dexamethasone co-treated with 1-Methyl-3-isobutylxanthine co-treated with INS1 protein] results in increased expression of ADIPOQ mRNA (PMID 34323617)
- [tetrabromobisphenol A co-treated with Dexamethasone co-treated with 1-Methyl-3-isobutylxanthine co-treated with INS1 protein] results in increased secretion of ADIPOQ protein (PMID 34323617)
- Tetrachlorodibenzodioxin inhibits the reaction [[Dexamethasone co-treated with Rosiglitazone co-treated with 1-Methyl-3-isobutylxanthine co-treated with INS1 protein] results in increased expression of ADIPOQ mRNA] (PMID 16054899)
- tributyltin promotes the reaction [[INS protein co-treated with Dexamethasone co-treated with 1-Methyl-3-isobutylxanthine] results in increased expression of ADIPOQ mRNA] (PMID 22197818)
- [triflumizol co-treated with 1-Methyl-3-isobutylxanthine co-treated with Dexamethasone co-treated with INS1 protein] results in increased expression of ADIPOQ mRNA (PMID 23086663)
- [triphenyl phosphate co-treated with Dexamethasone co-treated with 1-Methyl-3-isobutylxanthine co-treated with INS1 protein] results in increased expression of ADIPOQ mRNA (PMID 34323617)
- [triphenyl phosphate co-treated with Dexamethasone co-treated with 1-Methyl-3-isobutylxanthine co-treated with INS1 protein] results in increased secretion of ADIPOQ protein (PMID 34323617)
- triphenyltin chloride inhibits the reaction [Dexamethasone results in increased expression of ADIPOQ protein] (PMID 37142754)
- [1-Methyl-3-isobutylxanthine co-treated with Dexamethasone co-treated with INS1 protein] results in increased expression of ADIPOR2 mRNA (PMID 23428407)
- [Dexamethasone co-treated with Rosiglitazone co-treated with 1-Methyl-3-isobutylxanthine co-treated with INS1 protein] results in decreased expression of ADM mRNA (PMID 16054899)
- [Dexamethasone co-treated with Rosiglitazone co-treated with 1-Methyl-3-isobutylxanthine co-treated with INS1 protein] results in increased expression of ADRB2 mRNA (PMID 16054899)
- [licarin A affects the susceptibility to [INS protein co-treated with 1-Methyl-3-isobutylxanthine co-treated with Dexamethasone]] which results in increased expression of ADRB3 mRNA (PMID 29288687)
- [mangiferin co-treated with 1-Methyl-3-isobutylxanthine co-treated with Dexamethasone co-treated with INS1 protein] results in increased expression of ADRB3 protein (PMID 32417366)
- [Rosiglitazone co-treated with 1-Methyl-3-isobutylxanthine co-treated with Dexamethasone co-treated with INS1 protein] results in increased expression of ADRB3 mRNA (PMID 32417366)
- [Rosiglitazone co-treated with 1-Methyl-3-isobutylxanthine co-treated with Dexamethasone co-treated with INS1 protein] results in increased expression of ADRB3 protein (PMID 32417366)
- [1-Methyl-3-isobutylxanthine co-treated with Dexamethasone co-treated with INS1 protein] results in increased expression of AGPAT2 mRNA (PMID 23428407)
- [1-Methyl-3-isobutylxanthine co-treated with Dexamethasone co-treated with INS1 protein] results in increased expression of AGPAT3 mRNA (PMID 23428407)
- ANGPTL4 gene mutant form inhibits the reaction [Dexamethasone results in decreased expression of AGPAT3 mRNA] (PMID 31053639)
- adenosine-3',5'-cyclic phosphorothioate inhibits the reaction [Isoproterenol promotes the reaction [Dexamethasone results in increased expression of AGT protein]] (PMID 7843740)
- boric acid inhibits the reaction [[Dexamethasone co-treated with 1-Methyl-3-isobutylxanthine co-treated with INS protein] results in increased expression of AGT mRNA] (PMID 28285642)
- [Dexamethasone co-treated with 1-Methyl-3-isobutylxanthine co-treated with INS protein] results in increased expression of AGT mRNA (PMID 28285642)
- [Dexamethasone co-treated with Rosiglitazone co-treated with 1-Methyl-3-isobutylxanthine co-treated with INS1 protein] results in increased expression of AGT mRNA (PMID 16054899)
- ICI 118551 inhibits the reaction [Isoproterenol promotes the reaction [Dexamethasone results in increased expression of AGT protein]] (PMID 7843740)
- Isoproterenol promotes the reaction [Dexamethasone results in increased expression of AGT protein] (PMID 7843740)
- Propranolol inhibits the reaction [Isoproterenol promotes the reaction [Dexamethasone results in increased expression of AGT protein]] (PMID 7843740)
- sodium pentaborate inhibits the reaction [[Dexamethasone co-treated with 1-Methyl-3-isobutylxanthine co-treated with INS protein] results in increased expression of AGT mRNA] (PMID 28285642)
- diisononyl phthalate promotes the reaction [Dexamethasone results in increased expression of AGTR1 protein] (PMID 30940551)
- Enalapril inhibits the reaction [Dexamethasone results in increased expression of AGTR1 protein] (PMID 30940551)
- Enalapril inhibits the reaction [diisononyl phthalate promotes the reaction [Dexamethasone results in increased expression of AGTR1 protein]] (PMID 30940551)
- [Dexamethasone co-treated with Rosiglitazone co-treated with 1-Methyl-3-isobutylxanthine co-treated with INS1 protein] results in decreased expression of AHR mRNA (PMID 16054899)
- Dexamethasone promotes the reaction [Tetrachlorodibenzodioxin binds to AHR protein] (PMID 18086832)
- Mifepristone inhibits the reaction [Dexamethasone promotes the reaction [Tetrachlorodibenzodioxin binds to AHR protein]] (PMID 18086832)
- Mifepristone inhibits the reaction [Dexamethasone results in increased expression of AHR mRNA] (PMID 18086832)
- [Tetrachlorodibenzodioxin co-treated with EGF protein] inhibits the reaction [[Dexamethasone co-treated with Rosiglitazone co-treated with 1-Methyl-3-isobutylxanthine co-treated with INS1 protein] results in decreased expression of AHR mRNA] (PMID 16054899)
- Tetrachlorodibenzodioxin inhibits the reaction [[Dexamethasone co-treated with Rosiglitazone co-treated with 1-Methyl-3-isobutylxanthine co-treated with INS1 protein] results in decreased expression of AHR mRNA] (PMID 16054899)
- Dexamethasone inhibits the reaction [Puromycin Aminonucleoside affects the localization of AIFM1 protein] (PMID 15987750)
- [1-Methyl-3-isobutylxanthine co-treated with Dexamethasone co-treated with INS protein] results in increased expression of AIFM2 mRNA (PMID 24848799)
- [Dexamethasone co-treated with Rosiglitazone co-treated with 1-Methyl-3-isobutylxanthine co-treated with INS1 protein] results in decreased expression of AKAP12 mRNA (PMID 16054899)
- [1-Methyl-3-isobutylxanthine co-treated with Dexamethasone co-treated with INS protein] results in increased expression of AKR1B1 mRNA (PMID 24848799)
- [1-Methyl-3-isobutylxanthine co-treated with Dexamethasone co-treated with INS1 protein] results in increased phosphorylation of AKT1 protein (PMID 25559859)
- 2-(4-morpholinyl)-8-phenyl-4H-1-benzopyran-4-one inhibits the reaction [echinacoside inhibits the reaction [Dexamethasone results in decreased phosphorylation of AKT1 protein]] (PMID 38336255)
- 2-(4-morpholinyl)-8-phenyl-4H-1-benzopyran-4-one promotes the reaction [Dexamethasone results in decreased phosphorylation of AKT1 protein] (PMID 28940008)
- [bisphenol A co-treated with 1-Methyl-3-isobutylxanthine co-treated with Dexamethasone co-treated with INS protein] results in increased expression of AKT1 mRNA (PMID 30665118)
- [bisphenol A co-treated with 1-Methyl-3-isobutylxanthine co-treated with Dexamethasone co-treated with INS protein] results in increased phosphorylation of AKT1 protein (PMID 30665118)
- Dexamethasone affects the reaction [INS1 protein results in increased phosphorylation of AKT1 protein] (PMID 33567340)
- [Dexamethasone co-treated with 1-Methyl-3-isobutylxanthine co-treated with INS1 protein] results in increased phosphorylation of AKT1 protein (PMID 32017950)
- Dexamethasone inhibits the reaction [lipopolysaccharide, Escherichia coli O111 B4 results in increased phosphorylation of AKT1 protein] (PMID 38729284)
- Dexamethasone inhibits the reaction [Ovalbumin results in increased expression of and results in increased phosphorylation of AKT1 protein] (PMID 37004399)
- echinacoside inhibits the reaction [Dexamethasone results in decreased phosphorylation of AKT1 protein] (PMID 38336255)
- IGF1 protein inhibits the reaction [Dexamethasone results in decreased phosphorylation of AKT1 protein] (PMID 28940008)
- naringin inhibits the reaction [Dexamethasone results in decreased phosphorylation of AKT1 protein] (PMID 30878453)
- naringin inhibits the reaction [Dexamethasone results in increased expression of AKT1 mRNA] (PMID 30878453)
- PIK3R1 mutant form inhibits the reaction [Dexamethasone results in decreased phosphorylation of AKT1 protein] (PMID 22733784)
- PIK3R1 protein affects the reaction [Dexamethasone affects the reaction [INS1 protein results in increased phosphorylation of AKT1 protein]] (PMID 33567340)
- PIK3R1 protein affects the reaction [Dexamethasone results in decreased expression of AKT1 protein] (PMID 28292967)
- Silybin inhibits the reaction [[1-Methyl-3-isobutylxanthine co-treated with Dexamethasone co-treated with INS1 protein] results in increased phosphorylation of AKT1 protein] (PMID 25559859)
- Berberine inhibits the reaction [Dexamethasone results in decreased expression of AKT2 mRNA] (PMID 20462044)
- [Dexamethasone co-treated with Rosiglitazone co-treated with 1-Methyl-3-isobutylxanthine co-treated with INS1 protein] results in increased expression of ALDH1A7 mRNA (PMID 16054899)
- [Ascorbic Acid co-treated with Dexamethasone co-treated with beta-glycerophosphoric acid] results in increased expression of ALPL mRNA (PMID 26492236)
- [Dexamethasone co-treated with 1,25-dihydroxyvitamin D] inhibits the reaction [WNT3A protein results in increased expression of ALPL protein] (PMID 15270777)
- [Dexamethasone co-treated with Ascorbic Acid co-treated with beta-glycerophosphoric acid] affects the expression of ALPL mRNA (PMID 28921615)
- Diethylhexyl Phthalate affects the reaction [[Dexamethasone co-treated with Ascorbic Acid co-treated with beta-glycerophosphoric acid] affects the expression of ALPL mRNA] (PMID 28921615)
- mono-(2-ethylhexyl)phthalate affects the reaction [[Dexamethasone co-treated with Ascorbic Acid co-treated with beta-glycerophosphoric acid] affects the expression of ALPL mRNA] (PMID 28921615)
- N-(oxo-5,6-dihydrophenanthridin-2-yl)-N,N-dimethylacetamide hydrochloride inhibits the reaction [[Ascorbic Acid co-treated with Dexamethasone co-treated with beta-glycerophosphoric acid] results in increased expression of ALPL mRNA] (PMID 26492236)
- apicidin inhibits the reaction [Dexamethasone results in increased expression of AMPD3 mRNA] (PMID 23946490)
- trichostatin A inhibits the reaction [Dexamethasone results in increased expression of AMPD3 mRNA] (PMID 23946490)
- Valproic Acid inhibits the reaction [Dexamethasone results in increased expression of AMPD3 mRNA] (PMID 23946490)
- [1-Methyl-3-isobutylxanthine co-treated with Dexamethasone co-treated with INS1 protein] results in increased expression of ANGPTL4 mRNA (PMID 23428407)
- ANGPTL4 affects the susceptibility to Dexamethasone (PMID 19628874)
- ANGPTL4 gene mutant form inhibits the reaction [Dexamethasone results in decreased expression of CD36 mRNA] (PMID 31053639)
- ANGPTL4 gene mutant form inhibits the reaction [Dexamethasone results in decreased expression of LPIN1 mRNA] (PMID 31053639)
- ANGPTL4 gene mutant form inhibits the reaction [Dexamethasone results in decreased expression of MLXIPL mRNA alternative form] (PMID 31053639)
- ANGPTL4 gene mutant form promotes the reaction [Dexamethasone results in decreased expression of SREBF1 mRNA] (PMID 31053639)
- ANGPTL4 gene mutant form results in increased susceptibility to Dexamethasone (PMID 31053639)
- [ANGPTL4 gene mutant form results in increased susceptibility to Dexamethasone] which results in decreased expression of FASN mRNA (PMID 31053639)
- [ANGPTL4 gene mutant form results in increased susceptibility to Dexamethasone] which results in decreased expression of MLXIPL mRNA (PMID 31053639)
- [Dexamethasone co-treated with Rosiglitazone co-treated with 1-Methyl-3-isobutylxanthine co-treated with INS1 protein] results in increased expression of ANGPTL4 mRNA (PMID 16054899)
- [Tetrachlorodibenzodioxin co-treated with EGF protein] inhibits the reaction [[Dexamethasone co-treated with Rosiglitazone co-treated with 1-Methyl-3-isobutylxanthine co-treated with INS1 protein] results in increased expression of ANGPTL4 mRNA] (PMID 16054899)
- Tetrachlorodibenzodioxin inhibits the reaction [[Dexamethasone co-treated with Rosiglitazone co-treated with 1-Methyl-3-isobutylxanthine co-treated with INS1 protein] results in increased expression of ANGPTL4 mRNA] (PMID 16054899)
- ANXA1 protein affects the susceptibility to Dexamethasone (PMID 12475898)
- ANXA1 protein affects the susceptibility to [Dexamethasone co-treated with Carrageenan] (PMID 12475898)
- [Dexamethasone co-treated with Rosiglitazone co-treated with 1-Methyl-3-isobutylxanthine co-treated with INS1 protein] results in decreased expression of ANXA3 mRNA (PMID 16054899)
- [Dexamethasone co-treated with Rosiglitazone co-treated with 1-Methyl-3-isobutylxanthine co-treated with INS1 protein] results in decreased expression of ANXA6 mRNA (PMID 16054899)
- APCDD1 protein promotes the reaction [[INS protein co-treated with Dexamethasone co-treated with 1-Methyl-3-isobutylxanthine] results in decreased expression of WNT10B protein] (PMID 28242765)
- APCDD1 protein promotes the reaction [[INS protein co-treated with Dexamethasone co-treated with 1-Methyl-3-isobutylxanthine] results in decreased expression of WNT1 protein] (PMID 28242765)
- APCDD1 protein promotes the reaction [[INS protein co-treated with Dexamethasone co-treated with 1-Methyl-3-isobutylxanthine] results in decreased expression of WNT3A protein] (PMID 28242765)
- APCDD1 protein promotes the reaction [[INS protein co-treated with Dexamethasone co-treated with 1-Methyl-3-isobutylxanthine] results in increased expression of CEBPA protein] (PMID 28242765)
- APCDD1 protein promotes the reaction [[INS protein co-treated with Dexamethasone co-treated with 1-Methyl-3-isobutylxanthine] results in increased expression of PPARG protein] (PMID 28242765)
- [Dexamethasone co-treated with Rosiglitazone co-treated with 1-Methyl-3-isobutylxanthine co-treated with INS1 protein] results in increased expression of APCDD1 mRNA (PMID 16054899)
- [INS protein co-treated with Dexamethasone co-treated with 1-Methyl-3-isobutylxanthine] results in increased expression of APCDD1 mRNA (PMID 28242765)
- [INS protein co-treated with Dexamethasone co-treated with 1-Methyl-3-isobutylxanthine] results in increased expression of APCDD1 protein (PMID 28242765)
- pirinixic acid inhibits the reaction [Dexamethasone results in increased expression of APOC3 mRNA] (PMID 11162775)
- Dexamethasone inhibits the reaction [bisphenol A results in decreased expression of AQP5 protein] (PMID 26283537)
- [Dexamethasone co-treated with Rosiglitazone co-treated with 1-Methyl-3-isobutylxanthine co-treated with INS1 protein] results in decreased expression of ARHGAP5 mRNA (PMID 16054899)
- EGF protein inhibits the reaction [[Dexamethasone co-treated with Rosiglitazone co-treated with 1-Methyl-3-isobutylxanthine co-treated with INS1 protein] results in decreased expression of ARHGAP5 mRNA] (PMID 16054899)
- Tetrachlorodibenzodioxin inhibits the reaction [[Dexamethasone co-treated with Rosiglitazone co-treated with 1-Methyl-3-isobutylxanthine co-treated with INS1 protein] results in decreased expression of ARHGAP5 mRNA] (PMID 16054899)
- [1-Methyl-3-isobutylxanthine co-treated with Dexamethasone co-treated with INS protein] results in increased expression of ARXES2 mRNA (PMID 24848799)
- [1-Methyl-3-isobutylxanthine co-treated with Dexamethasone co-treated with INS protein] results in increased expression of ASPA mRNA (PMID 24848799)
- Dexamethasone inhibits the reaction [[Ovalbumin co-treated with aluminum sulfate] results in increased expression of ATF4 mRNA] (PMID 27660012)
- Dexamethasone promotes the reaction [Lipopolysaccharides results in increased expression of ATP2A2 mRNA] (PMID 22185406)
- Mifepristone inhibits the reaction [Dexamethasone results in decreased phosphorylation of BAD protein] (PMID 16644695)
- Mifepristone inhibits the reaction [Dexamethasone results in increased expression of BAD mRNA] (PMID 16644695)
- MK 2206 inhibits the reaction [Dexamethasone results in increased phosphorylation of BAD protein] (PMID 30878453)
- naringin inhibits the reaction [Dexamethasone results in increased phosphorylation of BAD protein] (PMID 30878453)
- 2-(4-morpholinyl)-8-phenyl-4H-1-benzopyran-4-one inhibits the reaction [echinacoside inhibits the reaction [Dexamethasone results in increased expression of BAX protein]] (PMID 38336255)
- [2-amino-1-methyl-6-phenylimidazo(4,5-b)pyridine co-treated with [Dexamethasone co-treated with INS protein co-treated with PRL protein]] results in decreased expression of BAX protein (PMID 11751460)
- Dexamethasone inhibits the reaction [lipopolysaccharide, Escherichia coli O111 B4 results in increased expression of BAX mRNA] (PMID 38729284)
- Dexamethasone inhibits the reaction [lipopolysaccharide, Escherichia coli O111 B4 results in increased expression of BAX protein] (PMID 38729284)
- Dexamethasone inhibits the reaction [Lipopolysaccharides results in increased expression of BAX protein] (PMID 32687258)
- Dexamethasone inhibits the reaction [Puromycin Aminonucleoside results in increased expression of BAX protein] (PMID 15987750)
- echinacoside inhibits the reaction [Dexamethasone results in increased expression of BAX protein] (PMID 38336255)
- naringin inhibits the reaction [Dexamethasone results in increased expression of BAX protein] (PMID 30878453)
- 2-(4-morpholinyl)-8-phenyl-4H-1-benzopyran-4-one inhibits the reaction [echinacoside inhibits the reaction [Dexamethasone results in decreased expression of BCL2 protein]] (PMID 38336255)
- [2-amino-1-methyl-6-phenylimidazo(4,5-b)pyridine co-treated with [Dexamethasone co-treated with INS protein co-treated with PRL protein]] results in increased expression of BCL2 protein (PMID 11751460)
- BCL2 gene inhibits the reaction [Dexamethasone results in decreased activity of CAT protein] (PMID 17180084)
- BCL2 gene inhibits the reaction [Dexamethasone results in decreased activity of NQO1 protein] (PMID 17180084)
- BCL2 protein results in decreased susceptibility to Dexamethasone (PMID 19997594)
- Dexamethasone inhibits the reaction [lipopolysaccharide, Escherichia coli O111 B4 results in decreased expression of BCL2 protein] (PMID 38729284)
- Dexamethasone inhibits the reaction [Lipopolysaccharides results in decreased expression of BCL2 protein] (PMID 32687258)
- echinacoside inhibits the reaction [Dexamethasone results in decreased expression of BCL2 protein] (PMID 38336255)
- Mifepristone inhibits the reaction [Dexamethasone results in decreased expression of BCL2 mRNA] (PMID 16644695)
- Mifepristone inhibits the reaction [Dexamethasone results in decreased expression of BCL2 protein] (PMID 16644695)
- naringin inhibits the reaction [Dexamethasone results in decreased expression of BCL2 protein] (PMID 30878453)
- 2,2',3',4,4',5-hexachlorobiphenyl inhibits the reaction [[Dexamethasone co-treated with INS1 protein co-treated with 1-Methyl-3-isobutylxanthine] results in decreased expression of BCL2L1 protein] (PMID 29704545)
- [Dexamethasone co-treated with INS1 protein co-treated with 1-Methyl-3-isobutylxanthine] results in decreased expression of BCL2L1 protein (PMID 29704545)
- Dexamethasone inhibits the reaction [Puromycin Aminonucleoside results in decreased expression of BCL2L1 protein] (PMID 15987750)
- BCL2L11 protein results in increased susceptibility to Dexamethasone (PMID 14996839)
- Dexamethasone inhibits the reaction [lipopolysaccharide, Escherichia coli O111 B4 results in decreased expression of BECN1 protein] (PMID 38729284)
- 4-(4-fluorophenyl)-2-(4-hydroxyphenyl)-5-(4-pyridyl)imidazole inhibits the reaction [[[Dexamethasone co-treated with beta-glycerophosphoric acid co-treated with Ascorbic Acid] co-treated with fasudil] results in increased expression of BGLAP mRNA] (PMID 31935364)
- 4-(4-fluorophenyl)-2-(4-hydroxyphenyl)-5-(4-pyridyl)imidazole inhibits the reaction [[[Dexamethasone co-treated with beta-glycerophosphoric acid co-treated with Ascorbic Acid] co-treated with fasudil] results in increased expression of BGLAP protein] (PMID 31935364)
- Allethrins inhibits the reaction [[Ascorbic Acid co-treated with beta-glycerophosphoric acid co-treated with Dexamethasone co-treated with INS protein] results in increased expression of BGLAP mRNA] (PMID 32473317)
- [Ascorbic Acid co-treated with beta-glycerophosphoric acid co-treated with Dexamethasone co-treated with INS protein] results in increased expression of BGLAP mRNA (PMID 32473317)
- [Ascorbic Acid co-treated with Dexamethasone co-treated with beta-glycerophosphoric acid] results in increased expression of BGLAP mRNA (PMID 26492236)
- [Ascorbic Acid co-treated with Dexamethasone co-treated with beta-glycerophosphoric acid] results in increased expression of BGLAP protein (PMID 26492236)
- bisphenol A diglycidyl ether inhibits the reaction [Dexamethasone results in decreased expression of BGLAP mRNA] (PMID 31709877)
- bisphenol A diglycidyl ether inhibits the reaction [Dexamethasone results in decreased expression of BGLAP protein] (PMID 31709877)
- d,d-T80-prallethrin inhibits the reaction [[Ascorbic Acid co-treated with beta-glycerophosphoric acid co-treated with Dexamethasone co-treated with INS protein] results in increased expression of BGLAP mRNA] (PMID 32473317)
- [Dexamethasone co-treated with Ascorbic Acid co-treated with beta-glycerophosphoric acid] affects the expression of BGLAP mRNA (PMID 28921615)
- [[Dexamethasone co-treated with beta-glycerophosphoric acid co-treated with Ascorbic Acid] co-treated with fasudil] results in increased expression of BGLAP mRNA (PMID 31935364)
- [[Dexamethasone co-treated with beta-glycerophosphoric acid co-treated with Ascorbic Acid] co-treated with fasudil] results in increased expression of BGLAP protein (PMID 31935364)
- Diethylhexyl Phthalate affects the reaction [[Dexamethasone co-treated with Ascorbic Acid co-treated with beta-glycerophosphoric acid] affects the expression of BGLAP mRNA] (PMID 28921615)
- mono-(2-ethylhexyl)phthalate affects the reaction [[Dexamethasone co-treated with Ascorbic Acid co-treated with beta-glycerophosphoric acid] affects the expression of BGLAP mRNA] (PMID 28921615)
- N-(oxo-5,6-dihydrophenanthridin-2-yl)-N,N-dimethylacetamide hydrochloride inhibits the reaction [[Ascorbic Acid co-treated with Dexamethasone co-treated with beta-glycerophosphoric acid] results in increased expression of BGLAP mRNA] (PMID 26492236)
- N-(oxo-5,6-dihydrophenanthridin-2-yl)-N,N-dimethylacetamide hydrochloride inhibits the reaction [[Ascorbic Acid co-treated with Dexamethasone co-treated with beta-glycerophosphoric acid] results in increased expression of BGLAP protein] (PMID 26492236)
- Pioglitazone inhibits the reaction [[Ascorbic Acid co-treated with beta-glycerophosphoric acid co-treated with Dexamethasone co-treated with INS protein] results in increased expression of BGLAP mRNA] (PMID 32473317)
- protosappanin B inhibits the reaction [Dexamethasone results in decreased expression of BGLAP mRNA] (PMID 39986363)
- protosappanin B inhibits the reaction [Dexamethasone results in decreased expression of BGLAP protein] (PMID 39986363)
- quinoxyfen inhibits the reaction [[Ascorbic Acid co-treated with beta-glycerophosphoric acid co-treated with Dexamethasone co-treated with INS protein] results in increased expression of BGLAP mRNA] (PMID 32473317)
- Rosiglitazone inhibits the reaction [[Ascorbic Acid co-treated with beta-glycerophosphoric acid co-treated with Dexamethasone co-treated with INS protein] results in increased expression of BGLAP mRNA] (PMID 32473317)
- Tretinoin inhibits the reaction [[Ascorbic Acid co-treated with beta-glycerophosphoric acid co-treated with Dexamethasone co-treated with INS protein] results in increased expression of BGLAP mRNA] (PMID 32473317)
- triphenyltin hydroxide inhibits the reaction [[Ascorbic Acid co-treated with beta-glycerophosphoric acid co-treated with Dexamethasone co-treated with INS protein] results in increased expression of BGLAP mRNA] (PMID 32473317)
- XAV939 inhibits the reaction [protosappanin B inhibits the reaction [Dexamethasone results in decreased expression of BGLAP mRNA]] (PMID 39986363)
- XAV939 inhibits the reaction [protosappanin B inhibits the reaction [Dexamethasone results in decreased expression of BGLAP protein]] (PMID 39986363)
- 2,2',3',4,4',5-hexachlorobiphenyl inhibits the reaction [[Dexamethasone co-treated with INS1 protein co-treated with 1-Methyl-3-isobutylxanthine] results in decreased expression of BIRC5 protein] (PMID 29704545)
- [Dexamethasone co-treated with INS1 protein co-treated with 1-Methyl-3-isobutylxanthine] results in decreased expression of BIRC5 protein (PMID 29704545)
- [Ascorbic Acid co-treated with Dexamethasone co-treated with beta-glycerophosphoric acid] results in increased expression of BMP2 mRNA (PMID 26492236)
- [Ascorbic Acid co-treated with Dexamethasone co-treated with beta-glycerophosphoric acid] results in increased expression of BMP2 protein (PMID 26492236)
- N-(oxo-5,6-dihydrophenanthridin-2-yl)-N,N-dimethylacetamide hydrochloride inhibits the reaction [[Ascorbic Acid co-treated with Dexamethasone co-treated with beta-glycerophosphoric acid] results in increased expression of BMP2 mRNA] (PMID 26492236)
- N-(oxo-5,6-dihydrophenanthridin-2-yl)-N,N-dimethylacetamide hydrochloride inhibits the reaction [[Ascorbic Acid co-treated with Dexamethasone co-treated with beta-glycerophosphoric acid] results in increased expression of BMP2 protein] (PMID 26492236)
- [Dexamethasone co-treated with Rosiglitazone co-treated with 1-Methyl-3-isobutylxanthine co-treated with INS1 protein] results in decreased expression of BMP4 mRNA (PMID 16054899)
- [BMP7 protein co-treated with INS1 protein co-treated with Triiodothyronine co-treated with 1-Methyl-3-isobutylxanthine co-treated with Dexamethasone co-treated with Indomethacin co-treated with Nicotine] affects the expression of CS mRNA (PMID 33091441)
- [BMP7 protein co-treated with INS1 protein co-treated with Triiodothyronine co-treated with 1-Methyl-3-isobutylxanthine co-treated with Dexamethasone co-treated with Indomethacin co-treated with Nicotine] affects the expression of HGF mRNA (PMID 33091441)
- [BMP7 protein co-treated with INS1 protein co-treated with Triiodothyronine co-treated with 1-Methyl-3-isobutylxanthine co-treated with Dexamethasone co-treated with Indomethacin co-treated with Nicotine] affects the expression of MMP2 mRNA (PMID 33091441)
- [BMP7 protein co-treated with INS1 protein co-treated with Triiodothyronine co-treated with 1-Methyl-3-isobutylxanthine co-treated with Dexamethasone co-treated with Indomethacin co-treated with Nicotine] affects the expression of PPARGC1A mRNA (PMID 33091441)
- [BMP7 protein co-treated with INS1 protein co-treated with Triiodothyronine co-treated with 1-Methyl-3-isobutylxanthine co-treated with Dexamethasone co-treated with Indomethacin co-treated with Nicotine] affects the expression of PPARGC1A protein (PMID 33091441)
- [BMP7 protein co-treated with INS1 protein co-treated with Triiodothyronine co-treated with 1-Methyl-3-isobutylxanthine co-treated with Dexamethasone co-treated with Indomethacin co-treated with Nicotine] affects the expression of PRDM16 mRNA (PMID 33091441)
- [BMP7 protein co-treated with INS1 protein co-treated with Triiodothyronine co-treated with 1-Methyl-3-isobutylxanthine co-treated with Dexamethasone co-treated with Indomethacin co-treated with Nicotine] affects the expression of UCP1 mRNA (PMID 33091441)
- [BMP7 protein co-treated with INS1 protein co-treated with Triiodothyronine co-treated with 1-Methyl-3-isobutylxanthine co-treated with Dexamethasone co-treated with Indomethacin co-treated with Nicotine] affects the expression of UCP1 protein (PMID 33091441)
- [BMP7 protein co-treated with INS1 protein co-treated with Triiodothyronine co-treated with 1-Methyl-3-isobutylxanthine co-treated with Dexamethasone co-treated with Indomethacin co-treated with Nicotine] affects the expression of VEGFA mRNA (PMID 33091441)
- [licarin A affects the susceptibility to [INS protein co-treated with 1-Methyl-3-isobutylxanthine co-treated with Dexamethasone]] which results in increased expression of BMP7 mRNA (PMID 29288687)
- BMP8A results in decreased susceptibility to Dexamethasone (PMID 21277400)
- Dexamethasone inhibits the reaction [Lipopolysaccharides results in increased expression of C3 protein] (PMID 33140555)
